Reboxetine
Rattus norvegicus, Comparative Toxicogenomics Database, MeSH D000077593

Reboxetine results in increased expression of protein:
- Fos (PMID 15609068)
